ITGA11: innate immunity interactions
Curated in InnateDB. Organism: Homo sapiens.

CTNNB1 interacts with ITGA11 (physical association; ITGA11 dna). chromatin immunoprecipitation assay, epithelial cell, large cell lung cancer cell line, PMID 26515729